MNXR147992: 3'-ribonucleotide phosphohydrolase

Reaction: 3'-Ribonucleotide + H2O = Ribonucleoside + phosphate
Not balanced or not checked.
Compounds:
- 3'-Ribonucleotide (MNXM726503; keggC:C02508), C5H10O7P*, charge 0, SMILES [*][C@@H]1O[C@H](CO)[C@@H](OP(=O)(O)O)[C@H]1O
- H2O (WATER; mnx:WATER), H2O, charge 0, SMILES [H]O[H]
- Ribonucleoside (MNXM730844; keggC:C00911), C5H9O4*, charge 0, SMILES [*][C@@H]1O[C@H](CO)[C@@H](O)[C@H]1O
- phosphate (MNXM9; chebi:43474), HO4P, charge -2, SMILES [H]OP(=O)([O-])[O-]
EC numbers: 3.1.3.6 (3'-nucleotidase)

The same reaction in each source database:
- KEGG R03060 (3'-ribonucleotide phosphohydrolase): 3'-Ribonucleotide + H2O <=> Ribonucleoside + Orthophosphate
